Network: HCV Core to p21-cell cycle G1/S
KEGG network element N00523, Homo sapiens
Type: Pathogen

Definition:
Core -| CDKN1A

Steps:
1. Core inhibits CDKN1A.

Perturbants:
  K22271 (Core)  Core; HCV core protein

Genes:
  CDKN1A; cyclin dependent kinase inhibitor 1A (GeneID 1026)

Network maps:
  Hepatocellular carcinoma (nt06263)
  Hepatitis C virus (HCV) (nt06163)

Pathways:
  Hepatitis C (hsa05160)

Diseases:
  Hepatocellular carcinoma (H00048)

References:
  Yamanaka T et al. Innate form of HCV core protein plays an important role in the localization and the function of HCV core protein. Biochem Biophys Res Commun 294:521-7 (2002) doi:10.1016/S0006-291X(02)00507-7
  Tran G. The role of hepatitis C virus in the pathogenesis of hepatocellular carcinoma Biosci Horiz 1:167-175 (2008) doi:10.1093/biohorizons/hzn020
  Shiu TY et al. Hepatitis C virus core protein down-regulates p21(Waf1/Cip1) and inhibits curcumin-induced apoptosis through microRNA-345 targeting in human hepatoma cells. PLoS One 8:e61089 (2013) doi:10.1371/journal.pone.0061089
